# Marchf11 (membrane associated ring-CH-type finger 11)

Organism: Rattus norvegicus
Source: UbiBrowser, known E3 ligase substrates

E3 family: RING

Substrates (1):
- Cd4 (Cd4 molecule): PMID 22199232
